Type: protein
Organism: Homo sapiens

Targets:
- [this protein] up-regulates the activity of NFX1 by binding. PMID 17267499
- [this protein] stabilizes messenger RNA (small molecule) by binding. PMID 25480299

Regulator: PABPC4
Identifier: Q13310
Protein name: Polyadenylate-binding protein 4